Reaction: 3-oxo-(9Z)-octadecenoyl-CoA + CoA = (7Z)-hexadecenoyl-CoA + acetyl-CoA
Not balanced or not checked.
Compounds:
- 3-oxo-(9Z)-octadecenoyl-CoA (MNXM1091900; biggM:3ood9coa)
- CoA (MNXM727276; chebi:57287), C21H32N7O16P3S, charge -4, SMILES CC(C)(COP(=O)([O-])OP(=O)([O-])OC[C@H]1O[C@@H](N2C=NC3=C2N=CN=C3N)[C@H](O)[C@@H]1OP(=O)([O-])[O-])[C@@H](O)C(=O)NCCC(=O)NCCS
- (7Z)-hexadecenoyl-CoA (MNXM1101255; chebi:87698), C37H60N7O17P3S, charge -4, SMILES CCCCCCCC/C=C\CCCCCC(=O)SCCNC(=O)CCNC(=O)[C@H](O)C(C)(C)COP(=O)([O-])OP(=O)([O-])OC[C@H]1O[C@@H](N2C=NC3=C2N=CN=C3N)[C@H](O)[C@@H]1OP(=O)([O-])[O-]
- acetyl-CoA (MNXM1104266; chebi:57288), C23H34N7O17P3S, charge -4, SMILES CC(=O)SCCNC(=O)CCNC(=O)[C@H](O)C(C)(C)COP(=O)([O-])OP(=O)([O-])OC[C@H]1O[C@@H](N2C=NC3=C2N=CN=C3N)[C@H](O)[C@@H]1OP(=O)([O-])[O-]

The same reaction in each source database:
- BiGG: Acetyl-CoA + (7Z)-hexadecenoyl-CoA = Coenzyme A + 3-oxo-(9Z)-octadecenoyl-CoA

Names: Beta-ketoacyl CoA thiolase (18:1 3-oxo-(9Z))

Source identifiers: BiGG KAT181_3OXO9Z_m
MetaNetX MNXR159049
